Cytl1 (MGI:MGI:2684993)
Organism: Mus musculus
Type: Gene Ontology causal activity model

Annotated activities:
- Cytl1 acts causally upstream of or within chondrocyte differentiation (occurs in forelimb) [direct assay: PMID 17644814]
- Cytl1 acts causally upstream of or within inner ear development [direct assay: PMID 21795542]
- Cytl1 acts causally upstream of or within obsolete positive regulation of DNA-binding transcription factor activity [direct assay: PMID 17644814]
- Cytl1 acts causally upstream of or within positive regulation of transcription by RNA polymerase II (input Igf1) [direct assay: PMID 17644814]
- Cytl1 acts causally upstream of or within positive regulation of transcription by RNA polymerase II (input Cytl1) [direct assay: PMID 17644814]
- Cytl1 acts causally upstream of or within chondroitin sulfate proteoglycan biosynthetic process (occurs in mesenchymal stem cell; occurs in forelimb) [direct assay: PMID 17644814]
- Cytl1 acts causally upstream of or within cartilage homeostasis (occurs in articular cartilage) [mutant phenotype: PMID 21652695]
Other statements:
- Cytl1 has no recorded location [no data found: GO_REF:0000015]